Reaction: an aliphatic nitrile + H2O = Aldoxime
Not balanced or not checked.
Compounds:
- an aliphatic nitrile (MNXM728769; metacycM:Aliphatic-Nitriles), CN*, charge 0, SMILES [*]C#N
- H2O (WATER; mnx:WATER), H2O, charge 0, SMILES [H]O[H]
- Aldoxime (MNXM728809; keggC:C02658), CH2NO*, charge 0, SMILES [*]/C=N/O

The same reaction in each source database:
- MetaCyc: an aliphatic aldoxime => an aliphatic nitrile + H2O

Names: aliphatic aldoxime dehydratase
EC numbers: 4.8.1.2 (aliphatic aldoxime dehydratase)
Source identifiers: MetaCyc 4.99.1.5-RXN
MetaNetX MNXR151148
